Pathway figure: Pathway analysis for PRR and IFN signaling
Paper: Integrated MicroRNA and mRNA Profiling in Zika Virus-Infected Neurons. Francine Azouz, et al. Viruses. 2019 Feb;11(2):162. PMC6410042, F6
Possible Homo sapiens genes, matched automatically to the figure's text: TLR2, TLR7, TLR3, TLR4, MYD88, NOD1, FRK, RNASEL, TNF, IFNG, INA, RARB, SOCS1, STAT1, STAT2, IRF9, PSMB8, MX1, FITM1, IRF1, TAP1, IFIT1, IFIT3, OAS1, IFITM2, IFITM3, IFI35

Caption: Pathway analysis for PRR and IFN signaling. Genes associated with (A) PRR and (B) IFN signaling activated by ZIKV infection are shown. Differentially expressed mRNAs are highlighted in color. Color intensity indicates the degree of upregulation (red) relative to the mock-infected neurons. Solid lines represent direct interactions and dashed lines indirect interactions. Shading intensity indicates the degree that each mRNA was upregulated.
